iSB619: Fatty Acid Degradation
Organism: Staphylococcus aureus subsp. aureus N315
21 reactions and 6 genes.

- 2 Acetyl-CoA <-> Acetoacetyl-CoA + CoA in the cytosol. Acetyl-CoA C-acetyltransferase (EC 2.3.1.9), encoded by SA_RS01960 or (SA_RS03095 or SA_RS01310).
- Crotonoyl-CoA + H+ + NADH <-> Butanoyl-CoA + NAD+ in the cytosol. Acyl-CoA dehydrogenase (butanoyl-CoA) (EC 1.3.1.44, 1.3.99.2, 1.3.1.9), encoded by SA_RS11955.
- Acetyl-CoA + Butanoyl-CoA <-> 3-Oxohexanoyl-CoA + CoA in the cytosol. Acetyl-CoA C-acyltransferase (butanoyl-CoA) (r) (EC 2.3.1.9, 2.3.1.16), encoded by SA_RS01960 or (SA_RS03095 or SA_RS01310).
- 3-Oxohexanoyl-CoA + H+ + NADH <-> (S)-3-Hydroxyhexanoyl-CoA + NAD+ in the cytosol. 3-hydroxyacyl-CoA dehydrogenase (3-oxohexanoyl-CoA) (EC 1.1.1.35, 1.1.1.211), encoded by SA_RS01315.
- (S)-3-Hydroxyhexanoyl-CoA <-> H2O + Trans-Hex-2-enoyl-CoA in the cytosol. 3-hydroxyacyl-CoA dehydratase (3-hydroxyhexanoyl-CoA) (EC 4.2.1.17, 4.2.1.74), encoded by SA_RS01315.
- H+ + Trans-Hex-2-enoyl-CoA + NADH <-> Hexanoyl-CoA (n-C6:0CoA) + NAD+ in the cytosol. Acyl-CoA dehydrogenase (hexanoyl-CoA) (EC 1.3.1.44), encoded by SA_RS11955.
- Acetyl-CoA + Hexanoyl-CoA (n-C6:0CoA) <-> 3-Oxooctanoyl-CoA + CoA in the cytosol. Acetyl-CoA C-acyltransferase (hexanoyl-CoA) (r) (EC 2.3.1.9), encoded by SA_RS01310 or SA_RS03095.
- 3-Oxooctanoyl-CoA + H+ + NADH <-> (S)-3-Hydroxyoctanoyl-CoA + NAD+ in the cytosol. 3-hydroxyacyl-CoA dehydrogenase (3-oxooctanoyl-CoA) (EC 1.1.1.35, 1.1.1.211), encoded by SA_RS01315.
- (S)-3-Hydroxyoctanoyl-CoA <-> H2O + Trans-Oct-2-enoyl-CoA in the cytosol. 3-hydroxyacyl-CoA dehydratase (3-hydroxyoctanoyl-CoA) (EC 4.2.1.17, 4.2.1.74), encoded by SA_RS01315.
- NAD+ + Octanoyl-CoA (n-C8:0CoA) <-> H+ + NADH + Trans-Oct-2-enoyl-CoA in the cytosol. Acyl-CoA dehydrogenase (octanoyl-CoA) (EC 1.3.99.3), encoded by SA_RS11955.
- ATP + CoA + Hexadecanoate (n-C16:0) <-> AMP + Palmitoyl-CoA (n-C16:0CoA) + Diphosphate in the cytosol. Fatty acid  CoA ligase  hexadecanoate (EC 6.2.1.3), encoded by SA_RS01325.
- 3-Oxododecanoyl-CoA + H+ + NADH <-> (S)-3-Hydroxydodecanoyl-CoA + NAD+ in the cytosol. 3-hydroxyacyl-CoA dehydrogenase (3-oxododecanoyl-CoA) (EC 1.1.1.35, 1.1.1.211), encoded by SA_RS01315.
- 3-Oxotetradecanoyl-CoA + H+ + NADH <-> (S)-3-Hydroxytetradecanoyl-CoA + NAD+ in the cytosol. 3-hydroxyacyl-CoA dehydrogenase (3-oxotetradecanoyl-CoA) (EC 1.1.1.35, 1.1.1.211), encoded by SA_RS01315.
- (S)-3-Hydroxytetradecanoyl-CoA <-> H2O + Trans-Tetradec-2-enoyl-CoA in the cytosol. 3-hydroxyacyl-CoA dehydratase (3-hydroxytetradecanoyl-CoA) (EC 4.2.1.17, 4.2.1.74), encoded by SA_RS01315.
- NAD+ + Tetradecanoyl-CoA (n-C14:0CoA) <-> H+ + NADH + Trans-Tetradec-2-enoyl-CoA in the cytosol. Acyl-CoA dehydrogenase (tetradecanoyl-CoA) (EC 1.3.99.3), encoded by SA_RS11955.
- Acetyl-CoA + Octanoyl-CoA (n-C8:0CoA) <-> 3-Oxodecanoyl-CoA + CoA in the cytosol. Acetyl-CoA C-acyltransferase (octanoyl-CoA) (r) (EC 2.3.1.9, 2.3.1.16), encoded by SA_RS01310 or SA_RS03095.
- 3-Oxodecanoyl-CoA + H+ + NADH <-> (S)-3-Hydroxydecanoyl-CoA + NAD+ in the cytosol. 3-hydroxyacyl-CoA dehydrogenase (3-oxodecanoyl-CoA) (EC 1.1.1.35, 1.1.1.211), encoded by SA_RS01315.
- (S)-3-Hydroxydecanoyl-CoA <-> Trans-Dec-2-enoyl-CoA + H2O in the cytosol. 3-hydroxyacyl-CoA dehydratase (3-hydroxydecanoyl-CoA) (EC 4.2.1.17, 4.2.1.74), encoded by SA_RS01315.
- Acetyl-CoA + Tetradecanoyl-CoA (n-C14:0CoA) <-> 3-Oxohexadecanoyl-CoA + CoA in the cytosol. Acetyl-CoA C-acyltransferase (tetradecanoyl-CoA) (r) (EC 2.3.1.9, 2.3.1.16, 2.3.1.155), encoded by SA_RS01310 or SA_RS03095.
- 3-Oxohexadecanoyl-CoA + H+ + NADH <-> (S)-3-Hydroxyhexadecanoyl-CoA + NAD+ in the cytosol. 3-hydroxyacyl-CoA dehydrogenase (3-oxohexadecanoyl-CoA) (EC 1.1.1.35, 1.1.1.211), encoded by SA_RS01315.
- (S)-3-Hydroxyhexadecanoyl-CoA <-> H2O + Trans-Hexadec-2-enoyl-CoA in the cytosol. 3-hydroxyacyl-CoA dehydratase (3-hydroxyhexadecanoyl-CoA) (EC 4.2.1.17, 4.2.1.74), encoded by SA_RS01315.

Genes: SA_RS01960, SA_RS03095, SA_RS01310, SA_RS11955, SA_RS01325, SA_RS01315